Pathway: C21-steroid hormone metabolism
Organism: Homo sapiens (Human)

Class: Lipid metabolism

Member: Cholesterol side-chain cleavage enzyme, mitochondrial, gene CYP11A1, UniProt P05108, EC 1.14.15.6
  6 reduced [adrenodoxin] + cholesterol + 3 O2 + 6 H(+) => 4-methylpentanal + pregnenolone + 6 oxidized [adrenodoxin] + 4 H2O [RHEA:35739] PMID:21636783
  2 reduced [adrenodoxin] + cholesterol + O2 + 2 H(+) => (22R)-hydroxycholesterol + 2 oxidized [adrenodoxin] + H2O [RHEA:34335] PMID:21636783
  (22R)-hydroxycholesterol + 2 reduced [adrenodoxin] + O2 + 2 H(+) => (20R,22R)-20,22-dihydroxycholesterol + 2 oxidized [adrenodoxin] + H2O [RHEA:34339] PMID:21636783
  (20R,22R)-20,22-dihydroxycholesterol + 2 reduced [adrenodoxin] + O2 + 2 H(+) => 4-methylpentanal + pregnenolone + 2 oxidized [adrenodoxin] + 2 H2O [RHEA:34343] PMID:21636783
  Cofactors: heme
  Location: Mitochondrion inner membrane; Peripheral membrane protein
  Evidence for the pathway: experimental (PMID:21636783)
Member: Cholesterol 24-hydroxylase, gene CYP46A1, UniProt Q9Y6A2, EC 1.14.14.25
  cholesterol + reduced [NADPH--hemoprotein reductase] + O2 => (24S)-hydroxycholesterol + oxidized [NADPH--hemoprotein reductase] + H2O + H(+) [RHEA:22716] PMID:10377398, PMID:14640697, PMID:18621681, PMID:25017465
  cholestanol + reduced [NADPH--hemoprotein reductase] + O2 => (24S)-hydroxycholestanol + oxidized [NADPH--hemoprotein reductase] + H2O + H(+) [RHEA:53808] PMID:28190002
  7-dehydrocholesterol + reduced [NADPH--hemoprotein reductase] + O2 => cholesta-5,7-dien-3beta,24S-diol + oxidized [NADPH--hemoprotein reductase] + H2O + H(+) [RHEA:53244] PMID:25017465
  7-dehydrocholesterol + reduced [NADPH--hemoprotein reductase] + O2 => cholesta-5,7-dien-3beta,25-diol + oxidized [NADPH--hemoprotein reductase] + H2O + H(+) [RHEA:53240] PMID:25017465
  desmosterol + reduced [NADPH--hemoprotein reductase] + O2 => (24Z),26-hydroxydesmosterol + oxidized [NADPH--hemoprotein reductase] + H2O + H(+) [RHEA:53236] PMID:25017465
  desmosterol + reduced [NADPH--hemoprotein reductase] + O2 => (24S)-25-epoxycholesterol + oxidized [NADPH--hemoprotein reductase] + H2O + H(+) [RHEA:53232] PMID:25017465
  4beta-hydroxycholesterol + reduced [NADPH--hemoprotein reductase] + O2 => 4beta,24S-dihydroxycholesterol + oxidized [NADPH--hemoprotein reductase] + H2O + H(+) [RHEA:46392] PMID:12077124
  (24S)-hydroxycholesterol + reduced [NADPH--hemoprotein reductase] + O2 => (24S,25R)-24,26-dihydroxycholesterol + oxidized [NADPH--hemoprotein reductase] + H2O + H(+) [RHEA:46388] PMID:14640697
  (24S)-hydroxycholesterol + reduced [NADPH--hemoprotein reductase] + O2 => 24S,25-dihydroxycholesterol + oxidized [NADPH--hemoprotein reductase] + H2O + H(+) [RHEA:46384] PMID:14640697, PMID:18621681
  7alpha-hydroxycholesterol + reduced [NADPH--hemoprotein reductase] + O2 => (24S)-7alpha-dihydroxycholesterol + oxidized [NADPH--hemoprotein reductase] + H2O + H(+) [RHEA:46380] PMID:14640697
  progesterone + reduced [NADPH--hemoprotein reductase] + O2 => 17alpha-hydroxyprogesterone + oxidized [NADPH--hemoprotein reductase] + H2O + H(+) [RHEA:46308] PMID:14640697
  testosterone + reduced [NADPH--hemoprotein reductase] + O2 => 16beta,17beta-dihydroxyandrost-4-en-3-one + oxidized [NADPH--hemoprotein reductase] + H2O + H(+) [RHEA:46304] PMID:14640697
  testosterone + reduced [NADPH--hemoprotein reductase] + O2 => 2-hydroxytestosterone + oxidized [NADPH--hemoprotein reductase] + H2O + H(+) [RHEA:46300] PMID:14640697
  testosterone + reduced [NADPH--hemoprotein reductase] + O2 => 6beta,17beta-dihydroxyandrost-4-en-3-one + oxidized [NADPH--hemoprotein reductase] + H2O + H(+) [RHEA:46296] PMID:14640697
  Cofactors: heme
  Location: Endoplasmic reticulum membrane; Single-pass membrane protein. Microsome membrane; Single-pass membrane protein. Postsynapse. Presynapse. Cell projection, dendrite
  Function: P450 monooxygenase that plays a major role in cholesterol homeostasis in the brain. Primarily catalyzes the hydroxylation (with S stereochemistry) at C-24 of cholesterol side chain, triggering cholesterol diffusion out of neurons and its further degradation (PubMed:10377398, PubMed:14640697, PubMed:18621681, PubMed:25017465). By promoting constant cholesterol elimination in neurons, may activate the mevalonate pathway and coordinate the synthesis of new cholesterol and nonsterol isoprenoids involved in synaptic activity and learning (By similarity). Further hydroxylates cholesterol derivatives and hormone steroids on both the ring and side chain of these molecules, converting them into active oxysterols involved in lipid signaling and biosynthesis (PubMed:12077124, PubMed:14640697, PubMed:28190002). Acts as an epoxidase converting cholesta-5,24-dien-3beta-ol/desmosterol into (24S),25-epoxycholesterol, an abundant lipid ligand of nuclear NR1H2 and NR1H3 receptors shown to promote neurogenesis in developing brain (PubMed:25017465). May also catalyze the oxidative metabolism of xenobiotics, such as clotrimazole (PubMed:20667828).
  Evidence for the pathway: curator inference (PMID:14640697)
